MNXR129951: 3beta-hydroxy-Delta(5)-steroid dehydrogenase

Reaction: NADH (MNXM10) + 5beta-dihydrotestosterone (MNXM162808) + H(+) (MNXM1) = androstane-3,17-diol (MNXM1107883) + NAD(+) (MNXM8)
Mass and charge balanced.
EC numbers: 1.1.1.145 (3beta-hydroxy-Delta(5)-steroid dehydrogenase)

The same reaction in each source database:
- SABIO-RK 10689: NADH + H+ + 5beta-Androstane-17beta-ol-3-one = NAD+ + Androstanediol
